MNXR201343: reaction in the MetaNetX namespace

Reaction: a uridine in RNA (MNXM1090411) + NADPH (MNXM738702) = a 5,6-dihydrouridine in RNA (MNXM1563309) + NADP(+) (MNXM5)
Not balanced or not checked.
Compounds:
- a uridine in RNA (MNXM1090411; rheaG:12068)
- NADPH (MNXM738702; chebi:57783), C21H26N7O17P3, charge -4, SMILES NC(=O)C1=CN([C@@H]2O[C@H](COP(=O)([O-])OP(=O)([O-])OC[C@H]3O[C@@H](N4C=NC5=C4N=CN=C5N)[C@H](OP(=O)([O-])[O-])[C@@H]3O)[C@@H](O)[C@H]2O)C=CC1
- a 5,6-dihydrouridine in RNA (MNXM1563309; rheaG:17788)
- NADP(+) (MNXM5; chebi:58349), C21H25N7O17P3, charge -3, SMILES NC(=O)C1=CC=C[N+]([C@@H]2O[C@H](COP(=O)([O-])OP(=O)([O-])OC[C@H]3O[C@@H](N4C=NC5=C4N=CN=C5N)[C@H](OP(=O)([O-])[O-])[C@@H]3O)[C@@H](O)[C@H]2O)=C1

The same reaction in each source database:
- Rhea 69847: a 5,6-dihydrouridine in RNA + NADP(+) = a uridine in RNA + NADPH + H(+)
